Reaction: Sulfatide + H2O <=> Galactosylceramide + Sulfate
KEGG reaction R06280

[Equation]
Sulfatide + H2O <=> Galactosylceramide + Sulfate

[Compounds]
H2O (C00001, H2O)
Sulfate (C00059, H2SO4)

[Enzymes]
arylsulfatase (type I) (EC 3.1.6.1)
cerebroside-sulfatase (EC 3.1.6.8)

[Comment]
Same as: R04856

[Cross-references]
RHEA: 21303
